One subsystem of OptFlux repository model iOG654, a genome-scale metabolic model of Natronomonas pharaonis: 15 reactions.
The model file names no subsystems; reactions are grouped by the subsystem or pathway that their identifiers have in BiGG, VMH, KEGG or MetaCyc, so a group may be only a fragment of its pathway.

1. LeuC/D
   (R)-2-Methylmalate → 2-Methylmaleate + H2O  (intracellular)

2. LeuC/D
   2-Methylmaleate + H2O → D-erythro-3-Methylmalate  (intracellular)

3. LeuB
   D-erythro-3-Methylmalate + NAD+ → 2-Oxobutanoate + CO2 + NADH  (intracellular)

4. -
   4-Methyl-2-oxopentanoate + CO2 ⇌ 3-Carboxy-4-methyl-2-oxopentanoate + H+  (intracellular)

5. 3-Isopropylmalate:NAD+ oxidoreductase
   3-Isopropylmalate + NAD+ ⇌ 3-Carboxy-4-methyl-2-oxopentanoate + NADH + H+  (intracellular)

6. (R)-2,3-Dihydroxy-3-methylbutanoate:NADP+ oxidoreductase
   (R)-2,3-Dihydroxy-3-methylbutanoate + NADP+ ⇌ NADPH + 3-Hydroxy-3-methyl-2-oxobutanoic acid + H+  (intracellular)

7. (S)-2-Acetolactate methylmutase
   (S)-2-Acetolactate ⇌ 3-Hydroxy-3-methyl-2-oxobutanoic acid  (intracellular)

8. (R)-2,3-Dihydroxy-3-methylbutanoate hydro-lyase
   (R)-2,3-Dihydroxy-3-methylbutanoate → 3-Methyl-2-oxobutanoic acid + H2O  (intracellular)

9. 3-Carboxy-3-hydroxy-4-methylpentanoate 3-methyl-2-oxobutanoate-lyase
   Acetyl-CoA + 3-Methyl-2-oxobutanoic acid + H2O → 2-Isopropylmalate + CoA + H+  (intracellular)

10. 2-Isopropylmalate hydro-lyase
   2-Isopropylmalate ⇌ 2-Isopropylmaleate + H2O  (intracellular)

11. 3-Isopropylmalate hydro-lyase
   3-Isopropylmalate ⇌ 2-Isopropylmaleate + H2O  (intracellular)

12. (R)-2,3-Dihydroxy-3-methylpentanoate hydro-lyase
   (R)-2,3-Dihydroxy-3-methylpentanoate → (3R)-3-Methyl-2-oxopentanoic acid + H2O  (intracellular)

13. (R)-2,3-Dihydroxy-3-methylpentanoate:NADP+ oxidoreductase
   (R)-2,3-Dihydroxy-3-methylpentanoate + NADP+ ⇌ NADPH + (R)-3-Hydroxy-3-methyl-2-oxopentanoate + H+  (intracellular)

14. (S)-2-Aceto-2-hydroxybutanoate:NADP+ oxidoreductase (isomerizing)
   (S)-2-Aceto-2-hydroxybutanoate ⇌ (R)-3-Hydroxy-3-methyl-2-oxopentanoate  (intracellular)

15. 2.2.1.6
   2 Pyruvate + H+ → (S)-2-Acetolactate + CO2  (intracellular)

Subsystem: Valine, leucine and isoleucine biosynthesis